Relations between molecules in a Homo sapiens pathway from PANTHER (part 2 of 3).
Pathway Commons derived these pairs by rule from the database's reactions. Any PMIDs belong to those reactions, and may not test the pair.

Found in complexes with one another: CXCL10, FPR1, GNA14, GNG10.
Found in complexes with one another: CXCL8, FPR3, GNA14, GNG10.
Found in complexes with one another: GNA14, GNG10, LTB4R2, PF4.
Found in complexes with one another: GNA14, GNG10, PF4V1, XCR1.
Found in complexes with one another: C5AR1, CCL11, GNA15, GNB3.
Found in complexes with one another: CCL13, CCR1, GNA15, GNG10.
Found in complexes with one another: CCL18, CCR10, GNA15, GNG12.
Found in complexes with one another: CCL2, CCR2, GNA15, GNG2.
Found in complexes with one another: CCL20, CCR3, GNA15, GNG3.
Found in complexes with one another: CCL21, CCR4, GNA15, GNG4.
Found in complexes with one another: CCL22, CCR5, GNA15, GNG5.
Found in complexes with one another: CCL26, CCR6, GNA15, GNG7.
Found in complexes with one another: CCL27, CCR7, GNA15, GNG8.
Found in complexes with one another: CCL3, CCR8, GNA15, GNG12.
Found in complexes with one another: CCL3L1, CCR9, GNA15, GNG12.
Found in complexes with one another: CCL3L3, CCRL2, GNA15, GNG12.
Found in complexes with one another: CCL4, CX3CR1, GNA15, GNG12.
Found in complexes with one another: CCL4L1, CXCR1, GNA15, GNG12.
Found in complexes with one another: CCL4L2, CXCR2, GNA15, GNG12.
Found in complexes with one another: CCL5, CXCR3, GNA15, GNG12.
Found in complexes with one another: CCL7, CXCR4, GNA15, GNG12.
Found in complexes with one another: CCL8, CXCR5, GNA15, GNG12.
Found in complexes with one another: CX3CL1, CXCR6, GNA15, GNG12.
Found in complexes with one another: CXCL10, FPR1, GNA15, GNG12.
Found in complexes with one another: CXCL8, FPR3, GNA15, GNG12.
Found in complexes with one another: GNA15, GNG12, LTB4R2, PF4.
Found in complexes with one another: GNA15, GNG12, PF4V1, XCR1.
Found in complexes with one another: C5AR1, CCL11, GNAI1, GNB3 [PMID 14734786, 25733868].
Found in complexes with one another: CCL13, CCR1, GNAI1, GNG10 [PMID 25733868].
Found in complexes with one another: CCL18, CCR10, GNAI1, GNG12 [PMID 25733868].
Found in complexes with one another: CCL2, CCR2, GNAI1, GNG2 [PMID 25733868].
Found in complexes with one another: CCL20, CCR3, GNAI1, GNG3 [PMID 25733868].
Found in complexes with one another: CCL21, CCR4, GNAI1, GNG4 [PMID 25733868].
Found in complexes with one another: CCL22, CCR5, GNAI1, GNG5 [PMID 25733868].
Found in complexes with one another: CCL26, CCR6, GNAI1, GNG7 [PMID 25733868].
Found in complexes with one another: CCL27, CCR7, GNAI1, GNG8 [PMID 25733868].
Found in complexes with one another: CCL3, CCR8, GNAI1, GNG2.
Found in complexes with one another: CCL3L1, CCR9, GNAI1, GNG2.
Found in complexes with one another: CCL3L3, CCRL2, GNAI1, GNG2.
Found in complexes with one another: CCL4, CX3CR1, GNAI1, GNG2.
Found in complexes with one another: CCL4L1, CXCR1, GNAI1, GNG2 [PMID 14734786].
Found in complexes with one another: CCL4L2, CXCR2, GNAI1, GNG2 [PMID 14734786].
Found in complexes with one another: CCL5, CXCR3, GNAI1, GNG2.
Found in complexes with one another: CCL7, CXCR4, GNAI1, GNG2.
Found in complexes with one another: CCL8, CXCR5, GNAI1, GNG2.
Found in complexes with one another: CX3CL1, CXCR6, GNAI1, GNG2.
Found in complexes with one another: CXCL10, FPR1, GNAI1, GNG2.
Found in complexes with one another: CXCL8, FPR3, GNAI1, GNG2.
Found in complexes with one another: GNAI1, GNG2, LTB4R2, PF4.
Found in complexes with one another: GNAI1, GNG2, PF4V1, XCR1.
Found in complexes with one another: C5AR1, CCL11, GNAI3, GNB3.
Found in complexes with one another: CCL13, CCR1, GNAI3, GNG10.
Found in complexes with one another: CCL18, CCR10, GNAI3, GNG12.
Found in complexes with one another: CCL2, CCR2, GNAI3, GNG2.
Found in complexes with one another: CCL20, CCR3, GNAI3, GNG3.
Found in complexes with one another: CCL21, CCR4, GNAI3, GNG4.
Found in complexes with one another: CCL22, CCR5, GNAI3, GNG5.
Found in complexes with one another: CCL26, CCR6, GNAI3, GNG7.
Found in complexes with one another: CCL27, CCR7, GNAI3, GNG8.
Found in complexes with one another: CCL3, CCR8, GNAI3, GNG3.
Found in complexes with one another: CCL3L1, CCR9, GNAI3, GNG3.
Found in complexes with one another: CCL3L3, CCRL2, GNAI3, GNG3.
Found in complexes with one another: CCL4, CX3CR1, GNAI3, GNG3.
Found in complexes with one another: CCL4L1, CXCR1, GNAI3, GNG3.
Found in complexes with one another: CCL4L2, CXCR2, GNAI3, GNG3.
Found in complexes with one another: CCL5, CXCR3, GNAI3, GNG3.
Found in complexes with one another: CCL7, CXCR4, GNAI3, GNG3.
Found in complexes with one another: CCL8, CXCR5, GNAI3, GNG3.
Found in complexes with one another: CX3CL1, CXCR6, GNAI3, GNG3.
Found in complexes with one another: CXCL10, FPR1, GNAI3, GNG3.
Found in complexes with one another: CXCL8, FPR3, GNAI3, GNG3.
Found in complexes with one another: GNAI3, GNG3, LTB4R2, PF4.
Found in complexes with one another: GNAI3, GNG3, PF4V1, XCR1.
Found in complexes with one another: C5AR1, CCL11, GNAO1, GNB3.
Found in complexes with one another: CCL13, CCR1, GNAO1, GNG10.
Found in complexes with one another: CCL18, CCR10, GNAO1, GNG12.
Found in complexes with one another: CCL2, CCR2, GNAO1, GNG2.
Found in complexes with one another: CCL20, CCR3, GNAO1, GNG3.
Found in complexes with one another: CCL21, CCR4, GNAO1, GNG4.
Found in complexes with one another: CCL22, CCR5, GNAO1, GNG5.
Found in complexes with one another: CCL26, CCR6, GNAO1, GNG7.
Found in complexes with one another: CCL27, CCR7, GNAO1, GNG8.
Found in complexes with one another: CCL3, CCR8, GNAO1, GNG4.
Found in complexes with one another: CCL3L1, CCR9, GNAO1, GNG4.
Found in complexes with one another: CCL3L3, CCRL2, GNAO1, GNG4.
Found in complexes with one another: CCL4, CX3CR1, GNAO1, GNG4.
Found in complexes with one another: CCL4L1, CXCR1, GNAO1, GNG4.
Found in complexes with one another: CCL4L2, CXCR2, GNAO1, GNG4.
Found in complexes with one another: CCL5, CXCR3, GNAO1, GNG4.
Found in complexes with one another: CCL7, CXCR4, GNAO1, GNG4.
Found in complexes with one another: CCL8, CXCR5, GNAO1, GNG4.
Found in complexes with one another: CX3CL1, CXCR6, GNAO1, GNG4.
Found in complexes with one another: CXCL10, FPR1, GNAO1, GNG4.
Found in complexes with one another: CXCL8, FPR3, GNAO1, GNG4.
Found in complexes with one another: GNAO1, GNG4, LTB4R2, PF4.
Found in complexes with one another: GNAO1, GNG4, PF4V1, XCR1.
Found in complexes with one another: C5AR1, CCL11, GNAQ, GNB3 [PMID 14734786].
Found in complexes with one another: CCL13, CCR1, GNAQ, GNG10.
Found in complexes with one another: CCL18, CCR10, GNAQ, GNG12.
Found in complexes with one another: CCL2, CCR2, GNAQ, GNG2.
Found in complexes with one another: CCL20, CCR3, GNAQ, GNG3.
Found in complexes with one another: CCL21, CCR4, GNAQ, GNG4.
Found in complexes with one another: CCL22, CCR5, GNAQ, GNG5.
Found in complexes with one another: CCL26, CCR6, GNAQ, GNG7.
Found in complexes with one another: CCL27, CCR7, GNAQ, GNG8.
Found in complexes with one another: CCL3, CCR8, GNAQ, GNG5.
Found in complexes with one another: CCL3L1, CCR9, GNAQ, GNG5.
Found in complexes with one another: CCL3L3, CCRL2, GNAQ, GNG5.
Found in complexes with one another: CCL4, CX3CR1, GNAQ, GNG5.
Found in complexes with one another: CCL4L1, CXCR1, GNAQ, GNG5 [PMID 14734786].
Found in complexes with one another: CCL4L2, CXCR2, GNAQ, GNG5 [PMID 14734786].
Found in complexes with one another: CCL5, CXCR3, GNAQ, GNG5.
Found in complexes with one another: CCL7, CXCR4, GNAQ, GNG5.
Found in complexes with one another: CCL8, CXCR5, GNAQ, GNG5.
Found in complexes with one another: CX3CL1, CXCR6, GNAQ, GNG5.
Found in complexes with one another: CXCL10, FPR1, GNAQ, GNG5.
Found in complexes with one another: CXCL8, FPR3, GNAQ, GNG5.
Found in complexes with one another: GNAQ, GNG5, LTB4R2, PF4.
Found in complexes with one another: GNAQ, GNG5, PF4V1, XCR1.
Found in complexes with one another: CCL13, CCR1, GNB3.
Found in complexes with one another: CCL18, CCR10, GNB3.
Found in complexes with one another: CCL2, CCR2, GNB3.
Found in complexes with one another: CCL20, CCR3, GNB3.
Found in complexes with one another: CCL21, CCR4, GNB3.
Found in complexes with one another: CCL22, CCR5, GNB3.
Found in complexes with one another: CCL26, CCR6, GNB3.
Found in complexes with one another: CCL27, CCR7, GNB3.
Found in complexes with one another: C5AR1, CCL11, GNG10.
Found in complexes with one another: CCL18, CCR10, GNG10.
Found in complexes with one another: CCL2, CCR2, GNG10.
Found in complexes with one another: CCL20, CCR3, GNG10.
Found in complexes with one another: CCL21, CCR4, GNG10.
Found in complexes with one another: CCL22, CCR5, GNG10.
Found in complexes with one another: CCL26, CCR6, GNG10.
Found in complexes with one another: CCL27, CCR7, GNG10.
Found in complexes with one another: C5AR1, CCL11, GNG12.
Found in complexes with one another: CCL13, CCR1, GNG12.
Found in complexes with one another: CCL2, CCR2, GNG12.
Found in complexes with one another: CCL20, CCR3, GNG12.
Found in complexes with one another: CCL21, CCR4, GNG12.
Found in complexes with one another: CCL22, CCR5, GNG12.
Found in complexes with one another: CCL26, CCR6, GNG12.
Found in complexes with one another: CCL27, CCR7, GNG12.
Found in complexes with one another: C5AR1, CCL11, GNG2.
Found in complexes with one another: CCL13, CCR1, GNG2.
Found in complexes with one another: CCL18, CCR10, GNG2.
Found in complexes with one another: CCL20, CCR3, GNG2.
Found in complexes with one another: CCL21, CCR4, GNG2.
Found in complexes with one another: CCL22, CCR5, GNG2.
Found in complexes with one another: CCL26, CCR6, GNG2.
Found in complexes with one another: CCL27, CCR7, GNG2.
Found in complexes with one another: C5AR1, CCL11, GNG3.
Found in complexes with one another: CCL13, CCR1, GNG3.
Found in complexes with one another: CCL18, CCR10, GNG3.
Found in complexes with one another: CCL2, CCR2, GNG3.
Found in complexes with one another: CCL21, CCR4, GNG3.
Found in complexes with one another: CCL22, CCR5, GNG3.
Found in complexes with one another: CCL26, CCR6, GNG3.
Found in complexes with one another: CCL27, CCR7, GNG3.
Found in complexes with one another: C5AR1, CCL11, GNG4.
Found in complexes with one another: CCL13, CCR1, GNG4.
Found in complexes with one another: CCL18, CCR10, GNG4.
Found in complexes with one another: CCL2, CCR2, GNG4.
Found in complexes with one another: CCL20, CCR3, GNG4.
Found in complexes with one another: CCL22, CCR5, GNG4.
Found in complexes with one another: CCL26, CCR6, GNG4.
Found in complexes with one another: CCL27, CCR7, GNG4.
Found in complexes with one another: C5AR1, CCL11, GNG5.
Found in complexes with one another: CCL13, CCR1, GNG5.
Found in complexes with one another: CCL18, CCR10, GNG5.
Found in complexes with one another: CCL2, CCR2, GNG5.
Found in complexes with one another: CCL20, CCR3, GNG5.
Found in complexes with one another: CCL21, CCR4, GNG5.
Found in complexes with one another: CCL26, CCR6, GNG5.
Found in complexes with one another: CCL27, CCR7, GNG5.
Found in complexes with one another: C5AR1, CCL11, GNG7.
Found in complexes with one another: CCL13, CCR1, GNG7.
Found in complexes with one another: CCL18, CCR10, GNG7.
Found in complexes with one another: CCL2, CCR2, GNG7.
Found in complexes with one another: CCL20, CCR3, GNG7.
Found in complexes with one another: CCL21, CCR4, GNG7.
Found in complexes with one another: CCL22, CCR5, GNG7.
Found in complexes with one another: CCL27, CCR7, GNG7.
Found in complexes with one another: CCL3, CCR8, GNG7.
Found in complexes with one another: CCL3L1, CCR9, GNG7.
Found in complexes with one another: CCL3L3, CCRL2, GNG7.
Found in complexes with one another: CCL4, CX3CR1, GNG7.
Found in complexes with one another: CCL4L1, CXCR1, GNG7.
Found in complexes with one another: CCL4L2, CXCR2, GNG7.
Found in complexes with one another: CCL5, CXCR3, GNG7.
Found in complexes with one another: CCL7, CXCR4, GNG7.
Found in complexes with one another: CCL8, CXCR5, GNG7.
Found in complexes with one another: CX3CL1, CXCR6, GNG7.
Found in complexes with one another: CXCL10, FPR1, GNG7.
Found in complexes with one another: CXCL8, FPR3, GNG7.
Found in complexes with one another: GNG7, LTB4R2, PF4.
Found in complexes with one another: GNG7, PF4V1, XCR1.
Found in complexes with one another: C5AR1, CCL11, GNG8.
Found in complexes with one another: CCL13, CCR1, GNG8.
Found in complexes with one another: CCL18, CCR10, GNG8.
Found in complexes with one another: CCL2, CCR2, GNG8.
Found in complexes with one another: CCL20, CCR3, GNG8.
Found in complexes with one another: CCL21, CCR4, GNG8.
Found in complexes with one another: CCL22, CCR5, GNG8.
Found in complexes with one another: CCL26, CCR6, GNG8.
Found in complexes with one another: CCL3, CCR8, GNG8.
Found in complexes with one another: CCL3L1, CCR9, GNG8.
Found in complexes with one another: CCL3L3, CCRL2, GNG8.
Found in complexes with one another: CCL4, CX3CR1, GNG8.
Found in complexes with one another: CCL4L1, CXCR1, GNG8.
Found in complexes with one another: CCL4L2, CXCR2, GNG8.
Found in complexes with one another: CCL5, CXCR3, GNG8.
Found in complexes with one another: CCL7, CXCR4, GNG8.
Found in complexes with one another: CCL8, CXCR5, GNG8.
Found in complexes with one another: CX3CL1, CXCR6, GNG8.
Found in complexes with one another: CXCL10, FPR1, GNG8.
Found in complexes with one another: CXCL8, FPR3, GNG8.
Found in complexes with one another: GNG8, LTB4R2, PF4.
Found in complexes with one another: GNG8, PF4V1, XCR1.
Found in complexes with one another: C5AR1, CCL13.
Found in complexes with one another: C5AR1, CCL18.
Found in complexes with one another: C5AR1, CCL2.
Found in complexes with one another: C5AR1, CCL20.
Found in complexes with one another: C5AR1, CCL21.
Found in complexes with one another: C5AR1, CCL22.
Found in complexes with one another: C5AR1, CCL26.
Found in complexes with one another: C5AR1, CCL27.
Found in complexes with one another: C5AR1, CCL3.
Found in complexes with one another: C5AR1, CCL3L1.
Found in complexes with one another: C5AR1, CCL3L3.
Found in complexes with one another: C5AR1, CCL4.
Found in complexes with one another: C5AR1, CCL4L1.
Found in complexes with one another: C5AR1, CCL4L2.
Found in complexes with one another: C5AR1, CCL5.
Found in complexes with one another: C5AR1, CCL7.
Found in complexes with one another: C5AR1, CCL8.
Found in complexes with one another: C5AR1, CX3CL1.
Found in complexes with one another: C5AR1, CXCL10.
Found in complexes with one another: C5AR1, CXCL8.
Found in complexes with one another: C5AR1, PF4.
Found in complexes with one another: C5AR1, PF4V1.
Found in complexes with one another: CCL11, CCR1.
Found in complexes with one another: CCL11, CCR10.
Found in complexes with one another: CCL11, CCR2.
Found in complexes with one another: CCL11, CCR3.
Found in complexes with one another: CCL11, CCR4.
Found in complexes with one another: CCL11, CCR5.
Found in complexes with one another: CCL11, CCR6.
Found in complexes with one another: CCL11, CCR7.
Found in complexes with one another: CCL11, CCR8.
Found in complexes with one another: CCL11, CCR9.
Found in complexes with one another: CCL11, CCRL2.
Found in complexes with one another: CCL11, CX3CR1.
Found in complexes with one another: CCL11, CXCR1.
Found in complexes with one another: CCL11, CXCR2.
Found in complexes with one another: CCL11, CXCR3.
Found in complexes with one another: CCL11, CXCR4.
Found in complexes with one another: CCL11, CXCR5.
Found in complexes with one another: CCL11, CXCR6.
Found in complexes with one another: CCL11, FPR1.
Found in complexes with one another: CCL11, FPR3.
Found in complexes with one another: CCL11, LTB4R2.
Found in complexes with one another: CCL11, XCR1.
Found in complexes with one another: CCL13, CCR10.
Found in complexes with one another: CCL13, CCR2.
Found in complexes with one another: CCL13, CCR3.
Found in complexes with one another: CCL13, CCR4.
Found in complexes with one another: CCL13, CCR5.
Found in complexes with one another: CCL13, CCR6.
Found in complexes with one another: CCL13, CCR7.
Found in complexes with one another: CCL13, CCR8.
Found in complexes with one another: CCL13, CCR9.
Found in complexes with one another: CCL13, CCRL2.
Found in complexes with one another: CCL13, CX3CR1.
Found in complexes with one another: CCL13, CXCR1.
Found in complexes with one another: CCL13, CXCR2.
Found in complexes with one another: CCL13, CXCR3.
Found in complexes with one another: CCL13, CXCR4.
Found in complexes with one another: CCL13, CXCR5.
Found in complexes with one another: CCL13, CXCR6.
Found in complexes with one another: CCL13, FPR1.
Found in complexes with one another: CCL13, FPR3.
Found in complexes with one another: CCL13, LTB4R2.
Found in complexes with one another: CCL13, XCR1.
Found in complexes with one another: CCL18, CCR1.
Found in complexes with one another: CCL18, CCR2.
Found in complexes with one another: CCL18, CCR3.
Found in complexes with one another: CCL18, CCR4.
Found in complexes with one another: CCL18, CCR5.
Found in complexes with one another: CCL18, CCR6.
Found in complexes with one another: CCL18, CCR7.
Found in complexes with one another: CCL18, CCR8.
Found in complexes with one another: CCL18, CCR9.
Found in complexes with one another: CCL18, CCRL2.
Found in complexes with one another: CCL18, CX3CR1.
Found in complexes with one another: CCL18, CXCR1.
Found in complexes with one another: CCL18, CXCR2.
Found in complexes with one another: CCL18, CXCR3.
Found in complexes with one another: CCL18, CXCR4.
Found in complexes with one another: CCL18, CXCR5.
Found in complexes with one another: CCL18, CXCR6.
Found in complexes with one another: CCL18, FPR1.
Found in complexes with one another: CCL18, FPR3.
Found in complexes with one another: CCL18, LTB4R2.
Found in complexes with one another: CCL18, XCR1.
Found in complexes with one another: CCL2, CCR1.
Found in complexes with one another: CCL2, CCR10.
Found in complexes with one another: CCL2, CCR3.
Found in complexes with one another: CCL2, CCR4.
Found in complexes with one another: CCL2, CCR5.
Found in complexes with one another: CCL2, CCR6.
Found in complexes with one another: CCL2, CCR7.
Found in complexes with one another: CCL2, CCR8.
Found in complexes with one another: CCL2, CCR9.
Found in complexes with one another: CCL2, CCRL2.
Found in complexes with one another: CCL2, CX3CR1.
Found in complexes with one another: CCL2, CXCR1.
Found in complexes with one another: CCL2, CXCR2.
Found in complexes with one another: CCL2, CXCR3.
Found in complexes with one another: CCL2, CXCR4.
Found in complexes with one another: CCL2, CXCR5.
Found in complexes with one another: CCL2, CXCR6.
Found in complexes with one another: CCL2, FPR1.
Found in complexes with one another: CCL2, FPR3.
Found in complexes with one another: CCL2, LTB4R2.
Found in complexes with one another: CCL2, XCR1.
Found in complexes with one another: CCL20, CCR1.
Found in complexes with one another: CCL20, CCR10.
Found in complexes with one another: CCL20, CCR2.
Found in complexes with one another: CCL20, CCR4.
Found in complexes with one another: CCL20, CCR5.
Found in complexes with one another: CCL20, CCR6.
Found in complexes with one another: CCL20, CCR7.
Found in complexes with one another: CCL20, CCR8.
Found in complexes with one another: CCL20, CCR9.
Found in complexes with one another: CCL20, CCRL2.
Found in complexes with one another: CCL20, CX3CR1.
Found in complexes with one another: CCL20, CXCR1.
Found in complexes with one another: CCL20, CXCR2.
Found in complexes with one another: CCL20, CXCR3.
Found in complexes with one another: CCL20, CXCR4.
Found in complexes with one another: CCL20, CXCR5.
Found in complexes with one another: CCL20, CXCR6.
Found in complexes with one another: CCL20, FPR1.
Found in complexes with one another: CCL20, FPR3.
Found in complexes with one another: CCL20, LTB4R2.
Found in complexes with one another: CCL20, XCR1.
Found in complexes with one another: CCL21, CCR1.
Found in complexes with one another: CCL21, CCR10.
Found in complexes with one another: CCL21, CCR2.
Found in complexes with one another: CCL21, CCR3.
Found in complexes with one another: CCL21, CCR5.
Found in complexes with one another: CCL21, CCR6.
Found in complexes with one another: CCL21, CCR7.


Pathway: Inflammation mediated by chemokine and cytokine signaling pathway